Triclosan
Ovis aries, Comparative Toxicogenomics Database, MeSH D014260

Effects on cell and tissue processes:
- Triclosan results in decreased steroid sulfotransferase activity, in Fetus, Liver, Cytosol (PMID 29772265)
- Triclosan results in decreased steroid sulfotransferase activity, in Fetus, Placenta, Cytosol (PMID 29772265)
- [Triclosan results in decreased steroid sulfotransferase activity] which results in decreased sulfation of Estradiol, in Fetus, Placenta, Cytosol (PMID 29772265)
- [Triclosan results in decreased steroid sulfotransferase activity] which results in decreased sulfation of Estradiol, in Fetus, Liver, Cytosol (PMID 29772265)
